Organisms with evidence: Arabidopsis thaliana col, Catharanthus roseus, Galium mollugo, Synechococcus elongatus, Synechococcus sp. PCC 7002, Synechocystis sp. PCC 6803
Source: MetaCyc

Steps:
1. 1,4-dihydroxy-2-naphthoate + an oxidized unknown electron carrier => 2-carboxy-1,4-naphthoquinone + a reduced unknown electron carrier
   no enzyme is linked to this step in the database
2. 2-carboxy-1,4-naphthoquinone + phytyl diphosphate + H+ => demethylphylloquinone + diphosphate + CO2 (EC 2.5.1.130)
   enzyme: 1,4-dihydroxy-2-naphthoate phytyltransferase [Synechocystis sp. PCC 6803], encoded by menA (slr1518)
   enzyme: DHNA phytyl transferase, gene not recorded
   enzyme: DHNA phytyl transferase [Arabidopsis thaliana], encoded by ABC4; located in chloroplast
3. demethylphylloquinone + NADPH + H+ => demethylphylloquinol + NADP+ (EC 1.6.5.12)
   enzyme: demethylphylloquinone dehydrogenase [Arabidopsis thaliana], encoded by NDC1 (At5g08740); cofactors: FAD; inhibited by dicoumarol (competitive); located in chloroplast stroma
   enzyme: demethylphylloquinone dehydrogenase [Synechocystis sp. PCC 6803], encoded by ndbB (A0A068MXX8); cofactors: FAD; inhibited by dicoumarol (competitive)
4. S-adenosyl-L-methionine + demethylphylloquinol => phylloquinol + S-adenosyl-L-homocysteine + H+ (EC 2.1.1.329)
   enzyme: demethylphylloquinol methyltransferase [Synechocystis sp. PCC 6803], encoded by menG (sll1653)

Genes (5): menA, ABC4, NDC1, ndbB, menG

The pathway described above is: phylloquinol biosynthesis

Identifier: PWY-5027
Synonyms: vitamin K1 biosynthesis; phylloquinone biosynthesis
Pathway class: Phylloquinol Biosynthesis; Vitamin Biosynthesis
Part of: superpathway of phylloquinol biosynthesis
Linked pathways: 1,4-dihydroxy-2-naphthoate -> 1,4-dihydroxy-2-naphthoate biosynthesis II (plants); chorismate -> chorismate biosynthesis I
Expected taxonomic range: Cyanobacteriota; Viridiplantae
References: PMID 805522, 7022156, 26023160, 10722690, 11470786, 11772039, 15681848, 8626063, 11157962, 15686525, 19321747

Summary:
General Background

The naphtoquinones phylloquinone and phylloquinol are both designated as vitamin K1. The former acts as electron transfer cofactor (known as A1) of photosystem I (PS I) in higher plants and cyanobacteria. It is very similar to a menaquinone (vitamin K2), a naphthoquinone which is common in non-photosynthetic microbes, in which it serves in anaerobic electron transport systems [PMID 8626063]. The only difference between phyloquinone and menaquinone is in the polyprenyl tail. Menaquinones contain 1-14 isoprene units, while phyloquinone contains a phytyl side chain of 4 units [PMID 15686525].

Phylloquinone was given the name vitamin K by Dam in 1935 [Dam35] and was first isolated in 1939 from alfalfa [PMID 805522].

It has been found that phylloquinone is not absolutely required for efficient electron transfer in PS I [PMID 10722690]. In Synechocystis sp. PCC 6803 benzoquinones such as plastoquinone-9, which usually act as secondary electron acceptors in PS II [PMID 11470786, 15681848], can efficiently replace phylloquinone in the A1-site of PS I as a one-electron cofactor. However, as shown in an Arabidopsis mutant the deficiency of phylloquinone causes distortions in the thylakoid structure of chloroplasts, may abolish PS I, and affects the functionality of PS II [PMID 15686525].

The biosynthesis of phylloquinone was studied in detail in the cyanobacterium Synechocystis sp. PCC 6803 and the genes encoding enzymes of this pathway were identified by comparison with genes encoding enzymes of the menaquinone biosynthetic pathway in Escherichia coli (see superpathway of menaquinol-8 biosynthesis I) [PMID 8626063]. With the isolation and functional confirmation of the homolog genes in Synechocystis encoding for phytyl transferase, 1,4-dihydroxy-2-naphthoate synthase [PMID 10722690], 2-phytyl-1,4-naphthoquinone methyltransferase [PMID 11772039], SHCHC synthase and o-succinylbenzoic acid-CoA synthase [Johnson03] most of the enzymatic steps of the phylloquinone bisoynthesis have been determined and proven to be highly identical with those in the menaquinone biosynthesis.

About This Pathway

The enzymatic steps involved in the biosynthesis of phylloquinone in cyanobacteria and plants are similar to the biosynthetic route leading to the microbial complement menaquinone.

The discernible step between phylloquinone and menaquinone biosynthesi is the prenylation step. EC 2.5.1.bi, 1,4-dioxo-2-naphthoate phytyltransferase catalyzes the attachment of a C-20 phytyl side chain leading to demethylphylloquinone [PMID 15686525], whereas microbial DHNA prenyltransferases attache a multiprenyl side chain, forming demethylmenaquinones.

It has been demonstrated that the final step of the pathway, a transmethylation reaction to form phylloquinol, depends on the oxidation state of the penultimate substrate. Only this reduced (quinol) substrate is able to accept the electrons from the electrophilic S-adenosyl-L-methionine for the transmethylation. This led to the discovery that one more reaction was inserted in between demethylphylloquinone and the final product phylloquinol. This reaction is catalyzed by type II NAD(P)H dehydrogenases in both Arabidopsis thaliana and the cyanobacterium Synechocystis sp. PCC 6803 encoded by NDC1 and ndbB, respectively (now classified as EC 1.6.5.e, demethylphylloquinone reductase). Mutants lacking this enzyme accumulate demethylphylloquinone [PMID 26023160].

This indicates that the pathway intermediates prior to this step are in the quinone form, since they require reduction by EC 1.6.5.e, demethylphylloquinone reductase. Thus 1,4-dihydroxy-2-naphthoate, or an earlier intermediate, must be oxidized to a qunone form such as 1,4-diketo-2-naphthoate by an unknown process prior to the phytyl chain attachment.

In general, the intermediates of the phylloquinol biosynthesis including in-feeding pathways such as 1,4-dihydroxy-2-naphthoate biosynthesis are depicted in their dihydroxy conformation, for example see 1,4-dihydroxy-2-naphthoate and 1,4-dihydroxy-2-naphthoyl-CoA, although the latter has been shown to be used in vitro in its diketo form [PMID 19321747]. However, the study on the dehydrogenases of Arabidopsis and Synechocystis provide evidence that demethylphylloquinone and probably any other preceding intermediates occur in their diketo instead of the dihydroxy form [Basset15].
